Organism: Dinoroseobacter shibae (strain DSM 16493 / NCIMB 14021 / DFL 12)

Member: S-adenosylmethionine:tRNA ribosyltransferase-isomerase, gene queA (Dshi_1180), UniProt A8LI68, EC 2.4.99.17
  7-aminomethyl-7-carbaguanosine(34) in tRNA + S-adenosyl-L-methionine = epoxyqueuosine(34) in tRNA + adenine + L-methionine + 2 H(+) [RHEA:32155]
  Location: Cytoplasm
  Evidence for the pathway: by sequence model
Member: Queuine tRNA-ribosyltransferase, gene tgt (Dshi_2346), UniProt A8LRQ1, EC 2.4.2.29
  7-aminomethyl-7-carbaguanine + guanosine(34) in tRNA = 7-aminomethyl-7-carbaguanosine(34) in tRNA + guanine [RHEA:24104]
  Cofactors: Zn(2+)
  Evidence for the pathway: by sequence model

Pathway: tRNA-queuosine biosynthesis (trna modification) in Dinoroseobacter shibae (strain DSM 16493 / NCIMB 14021 / DFL 12).
